Benzo(a)pyrene
Drosophila melanogaster, Comparative Toxicogenomics Database, MeSH D001564

Benzo(a)pyrene results in increased expression of mRNA:
- Act5C, Debcl, EcR, Hsp22, Hsp83, Mdr49, Mef2, Met, usp (PMID 36603486)

Benzo(a)pyrene results in decreased expression of mRNA:
- Hsp23 (PMID 36603486)

Interactions in context:
- [Cadmium Chloride co-treated with methylmercuric chloride co-treated with Diethylhexyl Phthalate co-treated with bisphenol A co-treated with 4-nonylphenol co-treated with Benzo(a)pyrene co-treated with Glyphosate] results in decreased expression of ACT5C mRNA (PMID 36603486)
- [Cadmium Chloride co-treated with methylmercuric chloride co-treated with Diethylhexyl Phthalate co-treated with bisphenol A co-treated with 4-nonylphenol co-treated with Benzo(a)pyrene co-treated with Glyphosate] results in decreased expression of ALPHATUB84B mRNA (PMID 36603486)
- [Cadmium Chloride co-treated with methylmercuric chloride co-treated with Diethylhexyl Phthalate co-treated with bisphenol A co-treated with 4-nonylphenol co-treated with Benzo(a)pyrene co-treated with Glyphosate] results in decreased expression of CAT mRNA (PMID 36603486)
- [Cadmium Chloride co-treated with methylmercuric chloride co-treated with Diethylhexyl Phthalate co-treated with bisphenol A co-treated with 4-nonylphenol co-treated with Benzo(a)pyrene co-treated with Glyphosate] results in decreased expression of CNC mRNA (PMID 36603486)
- [Cadmium Chloride co-treated with methylmercuric chloride co-treated with Diethylhexyl Phthalate co-treated with bisphenol A co-treated with 4-nonylphenol co-treated with Benzo(a)pyrene co-treated with Glyphosate] results in decreased expression of CYP18A1 mRNA (PMID 36603486)
- [Cadmium Chloride co-treated with methylmercuric chloride co-treated with Diethylhexyl Phthalate co-treated with bisphenol A co-treated with 4-nonylphenol co-treated with Benzo(a)pyrene co-treated with Glyphosate] results in decreased expression of DNAJ-1 mRNA (PMID 36603486)
- Benzo(a)pyrene promotes the reaction [muristerone A results in increased activity of ECR protein] (PMID 10502506)
- [Cadmium Chloride co-treated with methylmercuric chloride co-treated with Diethylhexyl Phthalate co-treated with bisphenol A co-treated with 4-nonylphenol co-treated with Benzo(a)pyrene co-treated with Glyphosate] results in decreased expression of ECR mRNA (PMID 36603486)
- [Cadmium Chloride co-treated with methylmercuric chloride co-treated with Diethylhexyl Phthalate co-treated with bisphenol A co-treated with 4-nonylphenol co-treated with Benzo(a)pyrene co-treated with Glyphosate] results in decreased expression of HSP23 mRNA (PMID 36603486)
- [Cadmium Chloride co-treated with methylmercuric chloride co-treated with Diethylhexyl Phthalate co-treated with bisphenol A co-treated with 4-nonylphenol co-treated with Benzo(a)pyrene co-treated with Glyphosate] results in decreased expression of HSP68 mRNA (PMID 36603486)
- [Cadmium Chloride co-treated with methylmercuric chloride co-treated with Diethylhexyl Phthalate co-treated with bisphenol A co-treated with 4-nonylphenol co-treated with Benzo(a)pyrene co-treated with Glyphosate] results in decreased expression of HSP83 mRNA (PMID 36603486)
- [Cadmium Chloride co-treated with methylmercuric chloride co-treated with Diethylhexyl Phthalate co-treated with bisphenol A co-treated with 4-nonylphenol co-treated with Benzo(a)pyrene co-treated with Glyphosate] results in decreased expression of IMD mRNA (PMID 36603486)
- [Cadmium Chloride co-treated with methylmercuric chloride co-treated with Diethylhexyl Phthalate co-treated with bisphenol A co-treated with 4-nonylphenol co-treated with Benzo(a)pyrene co-treated with Glyphosate] results in decreased expression of MEF2 mRNA (PMID 36603486)
- [MEI-9 co-treated with MEI-41] affects the susceptibility to Benzo(a)pyrene (PMID 7694108)
- [Cadmium Chloride co-treated with methylmercuric chloride co-treated with Diethylhexyl Phthalate co-treated with bisphenol A co-treated with 4-nonylphenol co-treated with Benzo(a)pyrene co-treated with Glyphosate] results in decreased expression of MET mRNA (PMID 36603486)
- [Cadmium Chloride co-treated with methylmercuric chloride co-treated with Diethylhexyl Phthalate co-treated with bisphenol A co-treated with 4-nonylphenol co-treated with Benzo(a)pyrene co-treated with Glyphosate] results in increased expression of MTNA mRNA (PMID 36603486)
- [Cadmium Chloride co-treated with methylmercuric chloride co-treated with Diethylhexyl Phthalate co-treated with bisphenol A co-treated with 4-nonylphenol co-treated with Benzo(a)pyrene co-treated with Glyphosate] results in increased expression of MTNB mRNA (PMID 36603486)
- [Cadmium Chloride co-treated with methylmercuric chloride co-treated with Diethylhexyl Phthalate co-treated with bisphenol A co-treated with 4-nonylphenol co-treated with Benzo(a)pyrene co-treated with Glyphosate] results in decreased expression of P38A mRNA (PMID 36603486)
- [Cadmium Chloride co-treated with methylmercuric chloride co-treated with Diethylhexyl Phthalate co-treated with bisphenol A co-treated with 4-nonylphenol co-treated with Benzo(a)pyrene co-treated with Glyphosate] results in decreased expression of SIRT1 mRNA (PMID 36603486)
- [Cadmium Chloride co-treated with methylmercuric chloride co-treated with Diethylhexyl Phthalate co-treated with bisphenol A co-treated with 4-nonylphenol co-treated with Benzo(a)pyrene co-treated with Glyphosate] results in decreased expression of SOD1 mRNA (PMID 36603486)
- [Cadmium Chloride co-treated with methylmercuric chloride co-treated with Diethylhexyl Phthalate co-treated with bisphenol A co-treated with 4-nonylphenol co-treated with Benzo(a)pyrene co-treated with Glyphosate] results in decreased expression of TL mRNA (PMID 36603486)

Effects on cell and tissue processes:
- Benzo(a)pyrene affects larval development (PMID 36603486)
- [Benzo(a)pyrene affects larval development] which affects pupation (PMID 36603486)
- [Cadmium Chloride co-treated with methylmercuric chloride co-treated with Diethylhexyl Phthalate co-treated with bisphenol A co-treated with 4-nonylphenol co-treated with Benzo(a)pyrene co-treated with Glyphosate] affects larval development (PMID 36603486)
- [[Cadmium Chloride co-treated with methylmercuric chloride co-treated with Diethylhexyl Phthalate co-treated with bisphenol A co-treated with 4-nonylphenol co-treated with Benzo(a)pyrene co-treated with Glyphosate] affects larval development] which affects pupation (PMID 36603486)
